MNXR106091: Resistance-Nodulation-Cell Division (RND)

Reaction: hydrogencarbonate (MNXM1094693) [side 1] + glutathione (MNXM490899) [side 1] + L-thyroxine (MNXM726865) [side 2] = hydrogencarbonate (MNXM1094693) [side 2] + glutathione (MNXM490899) [side 2] + L-thyroxine (MNXM726865) [side 1]
Mass and charge balanced. Transport between compartments.
Compounds:
- hydrogencarbonate (MNXM1094693; chebi:17544), CHO3, charge -1, SMILES [H]OC(=O)[O-]
- glutathione (MNXM490899; chebi:57925), C10H16N3O6S, charge -1, SMILES [NH3+][C@@H](CCC(=O)N[C@@H](CS)C(=O)NCC(=O)[O-])C(=O)[O-]
- L-thyroxine (MNXM726865; chebi:58448), C15H11I4NO4, charge 0, SMILES [NH3+][C@@H](CC1=CC(I)=C(OC2=CC(I)=C(O)C(I)=C2)C(I)=C1)C(=O)[O-]
EC numbers: 2.A.60.1.14

The same reaction in each source database:
- BiGG r2194 (Resistance-Nodulation-Cell Division (RND)): Reduced glutathione [extracellular] + Bicarbonate [extracellular] + L-Thyroxine [cytosol] = Reduced glutathione [cytosol] + Bicarbonate [cytosol] + L-Thyroxine [extracellular]
- VMH r2194: Bicarbonate [cytosol] + Reduced glutathione [cytosol] + L-thyroxine [extracellular] => Bicarbonate [extracellular] + Reduced glutathione [extracellular] + L-thyroxine [cytosol]
